methyl-1,4-benzoquinone (cpd25997) in ModelSEED biochemistry

formula C7H6O2, charge 0, mass 122.0; SMILES CC1=CC(=O)C=CC1=O; InChIKey VTWDKFNVVLAELH-UHFFFAOYSA-N

Synonyms: 2-methyl-1,4-benzoquinone

MetaCyc CPD0-1156

Formed in:
- NADP + methyl-1,4-benzoquinol => NADPH + 3 H+ + methyl-1,4-benzoquinone (rxn26316, EC 1.6.5.-)
Consumed in:
- 2 NADPH + 2 H+ + methyl-1,4-benzoquinone <=> 2 NADP + methyl-1,4-benzoquinol (rxn41474)